Biosynthesis of streptonigrin in Streptomyces flocculus

Organism: Streptomyces flocculus (NCBI taxon 1888)
Biosynthetic class: other
Locus: JQ414024.1
Annotation: completeness unknown, quality questionable.

Compounds
- streptonigrin: C25H22N4O8, 506.1438 Da; SMILES COC1=CC=C(C(O)=C1OC)C1=C(N)C(=NC(C(O)=O)=C1C)C1=NC2=C(C=C1)C(=O)C(OC)=C(N)C2=O; bioactivity: antibacterial, cytotoxic; database ids npatlas:NPA02378

Genes, in cluster order
- AFW04547.1 (578 aa, - strand): DNA binding protein. predicted role: other
- AFW04548.1 (471 aa, + strand): prolyl-tRNA synthetase. predicted role: other
- stnA (AFW04549.1; 375 aa, + strand): hydrolase. predicted role: biosynthetic, additional; domains Abhydrolase_6
- stnB3 (AFW04550.1; 92 aa, - strand): ferredoxin. predicted role: other
- stnB2 (AFW04551.1; 174 aa, - strand): aromatic ring dioxygenase b subunit
- stnB1 (AFW04552.1; 493 aa, - strand): aromatic ring dioxygenase a subunit
- stnC (AFW04553.1; 230 aa, + strand): NAD(P)H dehydrogenase (quinone)
- stnD (AFW04554.1; 520 aa, + strand): 4-hydroxyphenylacetate-3-hydroxylase
- stnE (AFW04555.1; 229 aa, + strand): DoxX family protein
- stnF1 (AFW04556.1; 276 aa, + strand): Leucine carboxyl methyltransferase
- stnG (AFW04557.1; 536 aa, - strand): drug resistance transporter. predicted role: transport
- stnH1 (AFW04558.1; 340 aa, - strand): oxidoreductase. predicted role: biosynthetic, additional; domain order PKS_ER
- stnI (AFW04559.1; 180 aa, + strand): cyclase/dehydrase. domain order Polyketide_cyc2
- stnJ (AFW04560.1; 522 aa, + strand): fatty-acid-CoA ligase FadD. predicted role: biosynthetic, additional; domain order AMP-binding
- stnH2 (AFW04561.1; 403 aa, + strand): oxidoreductase. predicted role: other
- stnK1 (AFW04562.1; 659 aa, + strand): hypothetical protein
- stnL (AFW04563.1; 472 aa, + strand): 3-carboxymuconate cycloisomerase PcaB. predicted role: biosynthetic, additional
- stnM1 (AFW04564.1; 629 aa, - strand): Anthranilate synthase,PhzE. predicted role: biosynthetic, additional
- stnM2 (AFW04565.1; 212 aa, - strand): Isochorismatase,PhzD. predicted role: biosynthetic, additional
- stnN (AFW04566.1; 285 aa, - strand): 2,3-dihydroxybenzoate-2,3-dehydrogenase. predicted role: biosynthetic, additional; domain order PKS_KR
- stnM3 (AFW04567.1; 480 aa, - strand): PhzC, DAHP synthase
- stnO (AFW04568.1; 658 aa, + strand): ISXo8 transposase
- stnP1 (AFW04569.1; 366 aa, + strand): FAD-dependent oxidoreductase. predicted role: biosynthetic, additional; domains DAO
- stnG2 (AFW04570.1; 563 aa, + strand): drug resistance transporter. predicted role: transport
- stnK2 (AFW04571.1; 319 aa, + strand): hypothetical protein
- stnP2 (AFW04572.1; 372 aa, + strand): FAD-dependent oxidoreductase. predicted role: biosynthetic, additional; domains DAO
- stnQ1 (AFW04573.1; 416 aa, + strand): methyltransferase MppJ. predicted role: biosynthetic, additional
- stnK3 (AFW04574.1; 131 aa, + strand): hypothetical protein
- stnR (AFW04575.1; 401 aa, + strand): histidinol-phosphate aminotransferase. predicted role: biosynthetic, additional; domain order Aminotran_1_2
- stnG3 (AFW04576.1; 154 aa, + strand): Glyoxalase/bleomycin resistance protein
- stnF2 (AFW04577.1; 281 aa, - strand): Leucine carboxyl methyltransferase
- stnQ2 (AFW04578.1; 256 aa, - strand): catechol-O-methyltransferase. predicted role: biosynthetic, additional; domains Methyltransf_3
- stnS2 (AFW04579.1; 328 aa, - strand): flavodoxin reductase Hmp. predicted role: other
- stnT1 (AFW04580.1; 207 aa, - strand): transcriptional regulator. predicted role: regulatory
- stnG4 (AFW04581.1; 503 aa, - strand): drug resistance transporter. predicted role: transport
- stnK4 (AFW04582.1; 141 aa, - strand): hypothetical protein
- stnQ3 (AFW04583.1; 348 aa, + strand): methyltransferase. predicted role: biosynthetic, additional
- stnS1 (AFW04584.1; 410 aa, - strand): cytochrome P450. predicted role: biosynthetic, additional; domains p450
- stnF3 (AFW04585.1; 354 aa, + strand): Leucine carboxyl methyltransferase
- stnF4 (AFW04586.1; 291 aa, - strand): Leucine carboxyl methyltransferase
- stnU (AFW04587.1; 61 aa, - strand): 4-oxalocrotonate tautomerase
- stnT2 (AFW04588.1; 340 aa, - strand): transcriptional regulator
- stnV (AFW04589.1; 602 aa, + strand): asparagine synthase. predicted role: biosynthetic, additional; domains GATase_7, Asn_synthase
- stnK5 (AFW04590.1; 378 aa, + strand): hypothetical protein
- stnW (AFW04591.1; 376 aa, + strand): acyl-CoA dehydrogenase. predicted role: biosynthetic, additional; domains Acyl-CoA_dh_N, Acyl-CoA_dh_M, Acyl-CoA_dh_1
- stnX (AFW04592.1; 471 aa, + strand): dihydroorotase
- stnH3 (AFW04593.1; 403 aa, + strand): FAD-dependent oxidoreductase. predicted role: other
- stnQ4 (AFW04594.1; 244 aa, + strand): methyltransferase. predicted role: biosynthetic, additional; domain order oMT
- stnT3 (AFW04595.1; 255 aa, - strand): LuxR family transcriptional regulator. predicted role: regulatory
- stnT4 (AFW04596.1; 426 aa, + strand): cyanate MFS transporter. predicted role: transport
- AFW04597.1 (225 aa, + strand): ArsR family transcriptional regulator. predicted role: regulatory
- AFW04598.1 (409 aa, + strand): monooxygenase. predicted role: other
- AFW04599.1 (213 aa, + strand): methyltransferase. predicted role: biosynthetic, additional; domains PCMT, Methyltransf_3
- AFW04600.1 (119 aa, - strand): hypothetical protein
- AFW04601.1 (279 aa, - strand): short chain dehydrogenase. predicted role: biosynthetic, additional; domain order PKS_KR

References: PMID 23301954